Caption: Pathways of Met utilization. The overall Met metabolism can be subdivided into two systems: the methionine/methylation cycle, and the transsulfuration pathway. In addition, cysteine utilization depends on Met. The subject of this review is reversible Met oxidation that so far received little attention with regard to regulating Met fluxes.
Paper: The biological significance of methionine sulfoxide stereochemistry. Byung Cheon Lee, et al. Free Radic Biol Med. ;50(2):221-227. PMC3311537, Figure 3
Pathway figure: Pathways of Met utilization
